MNXR150239: all-trans-retinyl ester acylhydrolase, 11-cis-retinol forming

Reaction: 11-cis-retinol (MNXM1363772) + Fatty acid (MNXM739606) = Retinyl ester (MNXM728435) + H2O (WATER)
Not balanced or not checked.
Compounds:
- 11-cis-retinol (MNXM1363772; chebi:16302), C20H30O, charge 0, SMILES CC1=C(/C=C/C(C)=C/C=C\C(C)=C\CO)C(C)(C)CCC1
- Fatty acid (MNXM739606; keggC:C00162), CHO2*, charge 0, SMILES [*]C(=O)O
- Retinyl ester (MNXM728435; keggC:C02075), C21H29O2*, charge 0, SMILES [*]C(=O)OC/C=C(C)/C=C/C=C(C)/C=C/C1=C(C)CCCC1(C)C
- H2O (WATER; mnx:WATER), H2O, charge 0, SMILES [H]O[H]
EC numbers: 3.1.1.64 (retinoid isomerohydrolase)

The same reaction in each source database:
- KEGG R08388 (all-trans-retinyl ester acylhydrolase, 11-cis-retinol forming): Retinyl ester + H2O <=> 11-cis-Retinol + Fatty acid
